trim25 (ZFIN:ZDB-GENE-040426-797)
Organism: Danio rerio
Type: Gene Ontology causal activity model

Annotated activities:
- trim25 acts causally upstream of or within regulation of RIG-I signaling pathway [mutant phenotype: PMID 25265425]